Curated chemical-gene interactions, Comparative Toxicogenomics Database
Organism: Rattus norvegicus

The compound results in decreased activity of protein:
- Crh (PMID 2153673)

Interactions in context:
- CRH protein inhibits the reaction [[LHB protein co-treated with the compound] results in increased chemical synthesis of Cyclic AMP] (PMID 2153673)
- [LHB protein co-treated with the compound] results in increased chemical synthesis of Cyclic AMP (PMID 2153673)
- Tetradecanoylphorbol Acetate inhibits the reaction [[LHB protein co-treated with the compound] results in increased chemical synthesis of Cyclic AMP] (PMID 2153673)

Effects on cell and tissue processes:
- [Colforsin co-treated with the compound] results in increased activation of adenylate cyclase activity, in Cerebral Cortex, Cell Membrane (PMID 1653373)
- CRH protein inhibits the reaction [the compound results in increased activation of adenylate cyclase activity], in Testis, Leydig Cells, Cells, Cultured (PMID 2153673)
- CRH protein inhibits the reaction [[LHB protein co-treated with the compound] results in increased activation of adenylate cyclase activity], in Testis, Leydig Cells, Cells, Cultured (PMID 2153673)
- the compound results in increased activation of adenylate cyclase activity, in Testis, Leydig Cells, Cells, Cultured (PMID 2153673)
- the compound results in increased activation of adenylate cyclase activity, in Brain, Subcellular Fractions (PMID 6094742)
- [Isoproterenol co-treated with the compound] results in increased activation of adenylate cyclase activity, in Cerebral Cortex, Cell Membrane (PMID 1653373)
- [LHB protein co-treated with the compound] results in increased activation of adenylate cyclase activity, in Testis, Leydig Cells, Cells, Cultured (PMID 2153673)
- Lithium Carbonate inhibits the reaction [[Isoproterenol co-treated with the compound] results in increased activation of adenylate cyclase activity], in Cerebral Cortex, Cell Membrane (PMID 1653373)
- Lithium Carbonate inhibits the reaction [[Sodium Fluoride co-treated with the compound] results in increased activation of adenylate cyclase activity], in Cerebral Cortex, Cell Membrane (PMID 1653373)
- [manganese chloride co-treated with the compound] results in increased activation of adenylate cyclase activity, in Cerebral Cortex, Cell Membrane (PMID 1653373)
- [manganese chloride co-treated with the compound] results in increased activation of adenylate cyclase activity, in Brain, Subcellular Fractions (PMID 6094742)
- Protons inhibits the reaction [the compound results in increased activation of adenylate cyclase activity], in Brain, Subcellular Fractions (PMID 6094742)
- Protons inhibits the reaction [[manganese chloride co-treated with the compound] results in increased activation of adenylate cyclase activity], in Brain, Subcellular Fractions (PMID 6094742)
- [Sodium Fluoride co-treated with the compound] results in increased activation of adenylate cyclase activity, in Cerebral Cortex, Cell Membrane (PMID 1653373)
- Tetradecanoylphorbol Acetate inhibits the reaction [the compound results in increased activation of adenylate cyclase activity], in Testis, Leydig Cells, Cells, Cultured (PMID 2153673)
- Tetradecanoylphorbol Acetate inhibits the reaction [[LHB protein co-treated with the compound] results in increased activation of adenylate cyclase activity], in Testis, Leydig Cells, Cells, Cultured (PMID 2153673)
- the compound promotes the reaction [Polyethyleneimine results in increased histamine secretion mediated by immunoglobulin], in Mast Cells, Cells, Cultured (PMID 1692096)
- the compound results in increased negative regulation of receptor binding, in Brain, Subcellular Fractions (PMID 6094742)
- Protons promotes the reaction [the compound results in increased negative regulation of receptor binding], in Brain, Subcellular Fractions (PMID 6094742)

Compound: Guanylyl Imidodiphosphate (MeSH D006165)
